EP400: pathway-derived functional interactions
Reactome functional interaction network. Organism: Homo sapiens.

- EP400 acts on [catalysis, same complex, shared input] TCF7L1, TCF7L2.
- EP400 acts on [catalysis] AXIN1, CCND1, EN1, EN2, H4C1, MMP7, MYC, MYCL, MYCN, PPARD, TBXT.
- EP400 inhibits (-) [inhibition] ASF1A, CABIN1, H1-0, HIRA, HMGA1, HMGA2, UBN1.
- EP400 inhibits (-) and is acted on by [activation, inhibition] RB1.
- EP400 is acted on by [activation, same complex, shared input] TP53.
- EP400 is functionally linked, without direction, to [same complex, shared input] BCL9, CREBBP, CTNNB1, EP300, LEF1, PYGO1, PYGO2, SMAD1, SMAD4.
- EP400 is functionally linked, without direction, to [same complex] ACTB, ACTL6A, BRD8, DMAP1, EPC1, ING3, KAT5, MEAF6, MORF4L1, MORF4L2, MRGBP, RUVBL1, RUVBL2, TRRAP, VPS72, YEATS4.
- EP400 is functionally linked, without direction, to [same reaction] LMNB1.